Sorafenib (part 2 of 3)
Danio rerio, Comparative Toxicogenomics Database, MeSH D000077157

- ppp3r1a, ppp3r1b, ppp4ca, ppp4r1, ppp4r2a, ppp4r2b, ppp4r3b, ppp4r4, ppp5c, ppp6r2a, pprc1, ppt2b, pqbp1, prc1a, prcp, prdm13, prdx4, prelid1a, prelid3a, prelid3b, prf1.9, prickle1a, prickle2a, prickle3, prima1, prkaa1, prkacab, prkag3a, prkag3b, prkar1b, prkar2aa, prkar2ab, prkcaa, prkcbb, prkcbp1l, prkchb, prkg2, prkg3, prkra, prkx, prmt1, prmt5, prmt6, prmt8b, prmt9, prnpa, prob1, prom1a, prom1b, prorsd1, prox2, prox3, prpf19, prpf3, prpf38b, prpf39, prpf40a, prpf4bb, prpf6, prph2la, prps1b, prr14, prr15la, prr16, prr36b, prr7, prrc2b, prrc2c, prss1, prss60.1, prss60.2, prune2, psd2, psd3l, psip1a, psma3, psma4, psma6l, psma8, psmb1, psmb10, psmb4, psmb5, psmb6, psmb7, psmc2, psmc3, psmc4, psmc6, psmd1, psmd11a, psmd11b, psmd12, psmd13, psmd14, psmd2, psmd6, psmd7, psmd8, psme3, psme3ip1, pspc1, pstpip1b, ptbp2a, ptbp2b, ptcd1, ptcd3, ptchd1, ptchd4, ptdss2, ptenb, ptger1b, ptger2a, ptger4b, ptges3a, ptges2, pth2ra, pth4, ptk2ba, ptmaa, ptmab, ptn, ptp4a1, ptp4a2a, ptp4a2b, ptp4a3a, ptp4a3b, ptpa, ptpdc1a, ptpdc1b, ptpmt1, ptpn11b, ptpn20, ptpn2b, ptpn4a, ptprb, ptprdb, ptpreb, ptprga, ptprua, ptprz1b, ptrh1, pttg1ipa, puf60a, puf60b, pum3, purba, pus1, pus10, pus7 (PMID 39786591)
- pvalb6, pvalb8, pvalb9, pwp2h, pxk, pxylp1, pycr1a, pycr3, pygmb, pygo2, qars1, qng1, qpct, qrsl1, qtgal, rab11a, rab11bb, rab11fip1a, rab11fip4a, rab14, rab15, rab18a, rab1aa, rab1ba, rab1bb, rab25a, rab2a, rab30, rab33a, rab33ba, rab34b, rab35a, rab38b, rab38c, rab39ba, rab39bb, rab3aa, rab3ab, rab3b, rab3c, rab3ip, rab40c, rab41, rab42a, rab44, rab4a, rab5b, rab5c, rab5if, rab6a, rab6ba, rab6bb, rab7a, rab8b, rabgef1, rabif, rabl6a, rabl6b, rac3b, rad21a, rad23ab, rad23b, rad50, rad52, rad54l2, radil, radil2a, ralaa, ralba, ralbb, ralgapa1, raly, ramp2, ranbp1, ranbp2, ranbp3b, rangap1b, rap1aa, rap1ab, rap1gap2b, rap1gapb, rapgef3, rapgef4a, rapgef4b, rapgef5b, rapgef6, rapgefl1, raph1a, rargb, rarres3, rars1, rasa1a, rasal3, rasd3, rasef, rasgrf1, rasgrf2a, rasip1, rasl12, rassf5, rassf8b, rbbp4, rbbp7, rbfa, rbfox1, rbm25b, rbm27, rbm4.1, rbm8a, rbmx, rbp2a, rbp3, rbp4, rbp4l, rbpms2a, rbpms2b, rcan1a, rcan2, rcan3, rcbtb1, rcc2, rcn1, rcn3, rcor1, rcor2, rcvrn2, rcvrn3, rcvrna, rcvrnb, rd3, rdh5, rdh8a, rdh8b, reep2, reep6, rel, relch, relt, rerg, ret, retsat.1, rev1, rfc1, rfc3, rftn1a, rftn2, rfx3, rfx7a, rgl3a, rgma (PMID 39786591)
- rgra, rgs11, rgs16, rgs17, rgs19, rgs20, rgs3a, rgs5a, rgs7a, rgs7bpa, rgs8, rgs9b, rhbdd2, rhbdd3, rhbdf1b, rhno1, rhoaa, rhoab, rhobtb2b, rhobtb3, rhot1a, rhot1b, rhoub, ric8a, ric8b, rimbp2b, rims2a, rims2b, rin1b, riox2, ripply1, rit1, rlbp1a, rlbp1b, rlig1, rlim, rmi2, rnaseh1, rnasekb, rnd1a, rnd1b, rnf115b, rnf121, rnf122, rnf130, rnf139, rnf141, rnf144ab, rnf145a, rnf150a, rnf17, rnf175, rnf180a, rnf20, rnf214, rnf217, rnf224, rnf26, rnf31, rnf34a, rnf41l, rnf5, rnf6, rnft2, rnls, rnmt, rnpep, rnpepl1, rnps1, robo4, rock1, roraa, rorab, rp1l1a, rpa1, rpap1, rpap3, rpe65a, rpgra, rpgrip1, rpn1, rpn2, rpp14, rpp21, rprma, rprmb, rps19bp1, rps6kal, rps6kb1b, rps8b, rptor, rpusd1, rpz, rragcb, rrbp1a, rrh, rrm1, rrm2b, rrn3, rrp1, rrp12, rrp8, rrp9, rrs1, rs1a, rskrb, rsph14, rtbdn, rtcb, rtel1, rtn1a, rtn1b, rtn2b, rtn3, rtn4r, rtn4rl1b, rtraf, rufy3, rundc1, rundc3aa, rundc3ab, runx2b, ruvbl1, rwdd2b, rx1, rx2, rxfp1, rxfp3.3a1, rxraa, rxrab, rxrbb, rxrga, rxylt1, rybpa, s1pr1, s1pr5a, sacm1la, sacs, sae1, safb, saga, samd13, samd4a, samd7, samhd1a, samm50, samm50l, samsn1b, sanbr, sap130b (PMID 39786591)
- sap30bp, sar1b, sart1, sash1a, sash3, sat2a.1, sat2b, saxo2, sbds, sbk1, sbno1, scaf1, scaf11, scaf8, scamp5b, scaper, scarb1, scarf1, sccpdha.1, sccpdhb, sc:d189, scdb, scel, scfd1, scg2b, scg3, schip1, scinla, scn1bb, scnm1, sco1, scoca, scocb, scp2a, scp2b, scrn2, scrt1b, scyl1, sde2, sdf2, sdf2l1, sdha, sdhaf3, sdhb, sdhdb, sdr39u1, sec13, sec14l8, sec22a, sec23b, sec23ip, sec24b, sec24d, sec61a1a, sec61a1b, sec63, sel1l, sele, selenoi, selenom, selenon, selenot1a, selenot2, selenou1b, mien1, sem1, sema3aa, sema3d, sema4d, sema6a, sema6ca, sema7a, senp1, senp3a, senp3b, senp5, sephs1, sephs3, sepsecs, septin15, septin3, septin4a, septin4b, septin5a, septin5b, septin6, septin7b, septin8b, septin9b, serbp1b, serinc4, serpinb1l4, serpine3, serpinf1, serpinh1a, sertad2b, slc1a1, seta, setb, setd7, setdb1b, sez6l, sf3a3, sf3b3, sf3b4, sf3b5, sfmbt1, sfpq, sfrp2, sfrp2l, sft2d1, sftpbb, sgcb, sgip1a, sgip1b, sgk3, sgo2, sgpp1a, sgsm3, sgtb, sh2b2, sh3bgrl2, sh3bgrl3, sh3bp2, sh3bp4, sh3bp5b, sh3bp5la, sh3gl1b, sh3gl2a, sh3gl3b, sh3glb2b, sh3kbp1, sh3pxd2ab, sh3rf2, sh3tc1, sh3tc2, shank2b, shank3b, sharpin, shc1, shcbp1, she, shisa4, SHISA6, shisa7a, shisa7b, shisal1a, shroom2b, shtn3, si, sik2b (PMID 39786591)
- sike1, sin3b, sirt4, six3a, six3b, six6b, ska1, skic3, skic8, skor1a, sla1a, slain2, slc10a2, slc10a3, slc12a2, slc12a4, slc12a6, slc13a4, slc14a2, slc15a1b, slc15a2, slc16a12b, slc16a13, slc16a1a, slc16a3a, slc16a3b, slc16a6a, slc16a8, slc17a6b, slc17a7a, slc17a7b, slc17a9b, slc18a3a, slc18b1, slc19a3a, slc1a6, slc22a2, slc22a3, slc22a7a, slc22a7b.1, slc23a1, slc24a1, slc24a2b, slc24a3, slc24a6a, slc25a10a, slc25a11, slc25a12, slc25a14, slc25a18, slc25a19, slc25a21, slc25a23a, slc25a26, slc25a29l, slc25a32b, slc25a33, slc25a38b, slc25a3a, slc25a3b, slc25a44b, slc25a46, slc25a51a, slc25a6, slc26a1, slc26a2, slc26a5, slc26a6.2, slc26a6l2, slc27a1a, slc29a1a, slc29a4a, slc29a4b, slc2a11b, slc2a15b, slc2a1a, slc2a1c, slc2a2, slc2a3a, slc2a8, slc30a10, slc30a1b, slc30a5, slc31a1, slc32a1, slc33a1, slc35a1, slc35a3a, slc35b1, slc35b4, slc35c1, slc35d1b, slc35d3, slc35d4, slc35f1, slc35f2l, slc35f4, slc35g2b, slc36a4, slc37a1, slc37a2, slc38a8b, slc39a7, slc39a9, slc41a2b, slc43a1a, slc43a1b, slc43a3a, slc45a1, slc46a2, slc4a10a, slc4a11, slc4a4a, slc4a5a, slc4a5b, slc4a8, slc52a2, slc52a3-1, slc5a1, slc5a10, slc5a11, slc5a6b, slc5a7a, slc66a3, slc67a1, slc67a2, slc6a11a, slc6a19a.2, slc6a1a, slc6a1b, slc6a2, slc6a22.1, slc6a5, slc6a6b, slc6a9, slc71a2a, slc7a10b, slc7a11, slc7a3b, slc7a6os, slc7a8b, slc7a9, slc8a1b, slc8a3, slc9a1b, slc9a3.2, slc9a5, slc9a6b, slc9a7, slco1c1 (PMID 39786591)
- slco3a1b, slf2, slirp, slitrk3a, slitrk3b, slmapa, slmapb, slx4ip, slx9, smad10b, smad3a, smad4b, smap1, smarca4a, smarca4b, smarca5, smarcad1a, smarcad1b, smarcc1a, smarcc2, smarcd1, smarcd3b, smarce1, ppp4r3a, smg5, smpx, sms, smtnb, smu1b, smyd2a, smyd2b, smyd3, smyhc3, snap25a, snap25b, snap91a, snap91b, snapc3, snapc4, snapc5, sncaip, sncb, sncga, sncgb, snd1, snn, snrka, snrkb, snrnp200, snrnp35, snrnp70, snrpa, snrpa1, snrpb2, snrpd2, snrpd3l, snrpe, snrpf, snrpg, snu13a, snu13b, snx19b, snx1a, snx24, snx25, snx27b, snx29, snx8a, snx9b, soat1, soat2, socs1a, socs7, sorcs2, sorcs3a, sos1, sos2, sostdc1b, soul3, soul5, sox11b, sox12, sox13, sox14, sox18, sox7, sp100.4, sp3b, sp5a, sp5b, sp5l, sp7, spa17, spag1a, spag7, spag8, sparc, sparcl1, sparcl2, spast, spata18, spata2, spcs2, specc1la, spegb, spg7, sphk2, sphkap, spi2, spire2, spns2, spock3, spon2b, spopla, sprb, spred1, spred3, sprn, sprtn, spryd3, spryd7a, sptbn4a, sptbn5, sptlc2b, sptssa, spty2d1, srlb, srm, srp14, srp54, srp68, srp9, srpk1a, srpk3, srpra, srr, srrt, srsf11, srsf1a, srsf1b, srsf2a, srsf2b, srsf3b, srsf4, srsf5a, srsf6a, ssb, ssh1b, ssh2a, ssr1 (PMID 39786591)
- ssrp1a, sstr1b, ssuh2.2, st13, st3gal5, st6gal1, st6gal2b, st6galnac6, st7l, st8sia7.1, stab2, stam, stam2, stard15, stard7, stard8, stau1, stc2b, steap2, stil, stim1a, stimate, stip1, stk10, stk16, stk17a, stk24b, stk25a, stk25b, stk3, stk32a, stk35l, stk38l, stk39, stmn1b, stmn2a, stmn2b, stmn3, stn1, stox2a, stra6l, stradb, strc1, strip2, stt3a, stt3b, stub1, stum, stx12, stx1b, stx3a, stx3b, stx5a, stxbp1a, stxbp1b, stxbp4, stxbp5a, stxbp5l, styx, sucla2, sulf2b, sult1st1, sult1st4, sult4a1, sult6b1, sumf1, sumo3a, sumo3b, sun1a, sun2, supt16h, supt4h1, supt5h, supt6h, surf4l, surf6, susd1, susd4, suz12a, sv2a, sv2bb, svila, svilc, svopa, sympk, syn1, syn2a, syn2b, syncrip, syncripl, syne2a, syngap1b, syngr1a, syngr3a, syngr3b, synj1, synpo2b, synprb, sypa, sypb, syt10, syt11a, syt12, syt13, syt15, syt1a, syt5a, syt5b, syt6b, syt7b, syt9b, sytl1, sytl4, syvn1, tac3a, tacr1a, tada3l, taf15, taf1b, taf4, taf5, taf6, tafa3a, tafa5a, tafa5l, tal2, tamm41, tanc1a, tango2, tango6, taok3a, taok3b, tapt1b, tarbp1, tardbpa, tardbpb, tars3, tasorb, tasp1, tax1bp1a, tbc1d10aa, tbc1d10b, tbc1d14, tbc1d15, tbc1d16, tbc1d19, tbc1d23, tbc1d24, tbc1d32, tbc1d8b, tbca (PMID 39786591)
- tbcc, tbcd, tbce, tbck, tbkbp1, tbl1xr1b, tbl3, tbr1b, fastkd4, tbx16, tbx18, tbx21, tbx2a, tbx3b, tbx4, tbx5b, tbx6, tcerg1b, tcf19l, tcf20, tcf7, tcp1, tcp11l2, tctn1, tdg.1, tdg.2, tdp1, tdrd1, tdrd7b, tdrd9, tdrkh, tec, tecpr1b, tek, tekt1, telo2, ten1, tenm2b, tent4b, tent5ab, tent5bb, tepsin, tesca, tfam, tfap2a, tfap2b, tfap2d, tfap2e, tfap4, tfb2m, tfdp2, tfip11, tfr1b, tgfa, tgfb1b, tgfbr2b, tgm1, tgm1l4, tgm2a, tgm5l, th, thap1, thap12b, thbs1b, thbs2a, thbs3a, thbs3b, thbs4a, thoc3, thoc6, thoc7, thop1, thrab, thrb, thsd7bb, thtpa, thumpd2, thumpd3, thyn1, tia1, tia1l, tial1, tie1, tigara, tigarb, timm10, timm10b, timm13, timm17a, timm17b, timm21, timm22, timm29, timm44, timm50, timm8a, timm8b, tinf2, tipin, tjp1a, tk1, tk2, tkta, tlcd5a, tle2b, tlk1a, tm4sf1, tm4sf21b, tm6sf2b, tm9sf1, tm9sf2, tm9sf3, tm9sf4, tmbim4, tmc2b, tmc4, tmc5, tmc8, tmco1, tmco6, tmed10, tmed4, tmed5, tmed9, tmem108, tmem119b, tmem120ab, tmem120b, tmem121aa, tmem123, tmem125b, tmem127, tmem130, tmem132e, tmem138, tmem145, tmem147, tmem150c, tmem151ba, tmem160, tmem161b, tmem163b, tmem167b, tmem168a, tmem169a, tmem169b, tmem176l.3a, tmem177, tmem178a, tmem178ba, tmem178bb (PMID 39786591)
- tmem179aa, tmem179ab, tmem184bb.1, tmem186, tmem196, tmem198ab, tmem200a, tmem200b, tmem200cb, tmem204, tmem214, tmem218, tmem223, tmem229b, tmem237a, tmem240a, tmem243b, tmem245, tmem254, tmem260, tmem266, tmem26a, tmem275a, tmem276a, tmem33, tmem35a, tmem41ab, tmem42b, tmem45a, tmem51a, tmem51b, tmem59l, tmem60, tmem63c, tmem68, tmem69, tmem70, tmem88a, tmem9, tmem98, tmigd1, tmlhe, tmod1, tmod4, tmpoa, tmppe, tmsb2, tmt1a.2, tmt1a.3, tmtc4, tmtops2a, tmub2, tmx2b, tmx3a, tmx3b, tnfaip8l2a, tnfaip8l3, tnip1, tnk2a, tnmd, tnnc2.1, tnni1d, tnnt1, tnpo3, tnr, tnrc6ba, tns1a, tns2b, tob1a, tom1, tomm22, tomm34, tomm40, tomm40l, tomm70, tonsl, top1a, top1mt, top3a, tor2a, tor3a, tox4a, tox4b, tp53bp1, tp53i11b, tp53i13, tp53rk, tpcn1, tpcn3, tpd52, tpd52l1, tpd52l2b, tph1a, tph1b, tpi1b, tpm4b, tpp2, tppp2, tppp3, tprkb, tpst1, tpst2, tpx2, tra2a, traf1, traf4b, traf5, traf6, tram1, tram2, trap1, trappc1, trappc11, trappc2l, trappc3, trappc5, trappc6b, trappc6bl, trappc8, trhra, trim107, trim13, trim24, trim25l, trim2a, trim35-12, trim35-13, trim35-27, trim35-45, trim37, trim3b, trim45, trim46b, trim59, trim66, trim9, trip10b, trip12, trip4, trir, trmo, trmt1, trmt10a, trmt13, trmt2b, trmt6, trmt61b, trmt9b, trnt1, troap (PMID 39786591)
- trpa1b, trpc1, trpc4a, trpm1a, trpm5, trub2, tsc1a, tsc22d2, tsen2, tsfm, tsg101a, tsku, tsn, tsnare1, tspan13b, tspan18a, tspan31, tspan3b, tspan4a, tspan4b, tspan5a, tspan7, tspearb, tsr1, tssc4, tstd2, tstd3, ttbk1a, ttbk2b, ttc12, ttc13, ttc14, ttc22, ttc27, ttc28, ttc39c, ttc4, ttc6, ttc7a, ttc7b, ttc8, ttc9, ttf2, ttll1, ttll12, ttll3, ttll4, ttll7, ttyh2l, ttyh3b, tuba1a, tuba1b, tuba1c, tuba2, tuba8l3, tuba8l4, tuba8l5, tubb2, tubb2b, tubb4bl, tubb5, tubg1, tubgcp3, tubgcp5, tubgcp6, tufm, tulp3, tulp4a, tulp4b, tusc3, twf1b, twf2, twnk, txlna, txndc11, txndc12, txndc5, txndc9, txnl1, txnl4a, txnrd3, tyms, tyrp1a, tyrp1b, tyw5, uacab, uap1, uba1, uba2, uba7, ubac1, ubac2, ubald1a, ubap2a, ubash3bb, ubc, ube2b, ube2d1a, ube2d3, ube2g1a, ube2ia, ube2j2, ube2na, ube2o, ube2s, ube2v2, ube2wb, ube2z, ubiad1, ubn1, ubqln4, ubr2, ubr3, ubr5, ubr7, ubtd1a, ubxn4, ubxn7, uchl3, uchl5, uck2a, uckl1a, ufm1, ufsp2, ugdh, uggt1, uggt2, ugp2b, ugt1b1, ugt5b1, ugt5b3, ugt5b4, ugt5e1, ugt5f1, ulk1a, ulk2, ulk3, unc119a1, unc119a2, unc119c, unc13bb, unc45a, unm_hu7912, unm_sa911, upb1, upf1, upf2, upf3a, uqcc2, uqcc3 (PMID 39786591)
- uqcc6, uqcr10, uqcrb, uqcrc1, uqcrc2a, uqcrc2b, uqcrfs1, urad, urb1, urb2, ush1ga, ush2a, ushbp1, usp10, usp12a, usp14, usp16, usp3, usp30, usp33, usp34, usp36, usp39, usp4, usp40, usp45, usp47, usp49, usp5, usp6nl, usp8, uspl1, utp11, utp25, vac14, vamp1a, vamp2, vamp4, vangl1, vapal, vapb, vars1, vash1, vat1, vav3b, vax1, vbp1, vcam1b, vcanb, vcp, vdac1, vegfba, vegfd, vezt, vhl, vil1, vill, vimr2, vipr1a, virma, vkorc1, vldlr, vmn2r1, vopp1a, vopp1b, vps16, vps18, vps25, vps33a, vps35, vps35l, vps37ba, vps37c, vps45, vps52, vps53, vps8, vrk3, vrtn, vsig8a, vsnl1a, vsnl1b, vstm4b, vsx1, vsx2, vtg3, vti1a, vwc2, vwf, wasf1, wbp11, wbp2, wbp4, wdcp, wdfy2, wdhd1, wdpcp, wdr13, wdr17, wdr20a, wdr26a, wdr3, wdr31, wdr33, wdr36, wdr41, wdr43, wdr44, wdr47b, wdr5, wdr54, wdr6, wdr7, wdr74, wdr75, wdr76, wdr82, wdr95, wee1, wfdc1, wfs1b, whamm, whrnb, wipf1a, wiza, wnk1a, wnt3, wsb1, wsb2, wscd2, wwox, xkr4, xkr5a, xndc1n, xpc, xpnpep3, xrcc4, xrn1, xrn2, yars2, ydjc, yipf3, yjefn3, yju2, yju2b, ylpm1, yme1l1a, yme1l1b, yod1, ypel2a (PMID 39786591)
- yrk, ythdc2, ythdf1, ythdf2, ywhaba, ywhabb, ywhabl, ywhae1, ywhag1, ywhag2, ywhah, ywhaqa, ywhaqb, zanl, zbtb1, zbtb18, zbtb21, zbtb24, zbtb26, zbtb2b, zbtb3, zbtb33, zbtb37, zbtb38, zbtb39, zbtb46, zbtb47a, zbtb49, zbtb8a, zbtb8b, zc2hc1a, zc3h12aa, zc3h12ab, zc3h13, zc3h15, zc3h18, zc3hc1, zc4h2, zcchc14, zcchc7, zcchc8, zdhhc12b, zdhhc13, zdhhc16a, zdhhc16b, zdhhc18b, zdhhc2, zdhhc20b, zdhhc22, zdhhc6, zdhhc9, zfand5a, zfp64, zfp91, zfpl1, zfpm2a, zfpm2b, zfr, zhx2a, zhx3a, zic2a, zic3, zic5, zmat1, zmat3, zmat4a, zmp:0000000760, zmp:0000001048, zmp:0000001200, zmp:0000001228, zmp:0000001267, zmp:0000001331, zmpste24, zmym4.2, zmynd19, zmynd8, znf1001, znf1005, znf1008, znf1010, znf1024, znf1053, znf1059, znf1067, znf1069, znf106b, znf1070, znf1113, znf1117, znf1119, znf1137, znf1144, znf1155, znf1158, znf1160, znf1184, znf1186, znf143b, znf185, znf207a, znf207b, znf217, znf341, znf346, znf366, znf385c, znf569l, znf598, znf652, znf654, znf710a, znf750, znf770, znf804a, znf973, znf990, znhit2, znrd2, zpax4, zpr1, zranb2, zranb3, zswim8, zup1, zw10, zwilch, zyg11, zyg11l (PMID 39786591)
- agr2, kdrl (PMID 35830948)
- stc1 (PMID 25370841)

Sorafenib results in increased expression of mRNA:
- a2m2d, a2m2e, aacs, aars1, aasdh, aass, lmtka, abat, abca1a, abca3b, abcb5, abcb6b, abcc10, abcc3, abcd1, abcg2d, abch1, abhd10a, abhd12, abhd15a, abhd17aa, abhd2b, abhd4, abhd6a, abi1b, abi3a, abi3b, abi3bpb, abraa, abraxas2, abtb1, abtb2a, acaca, acanb, acap3b, acat2, acbd3, accs, acer2, acer3, acin1a, ackr3b, ackr4a, aclya, acod1, acot11b, acot14, acot16, acot17, acp2, acp5a, acp7, acsbg2, acsf2, acsl3b, acsl4a, acsl4b, acsl5, acsm3, acss1, acss2l, acss3, acta2, actb2, actc2, actn1, actr2b, actr3, actr3b, acvr2ba, acy1, acy3.2, ada2a, adam10a, adam11, adam28, adam8a, adam8b, adam9b, adamts1, adamts8a, adamtsl3, adamtsl5, adarb1b, adck5, adcy6a, adcy7, adcyap1b, adgre5b.1, adgre5b.2, adgrf3b, adgrg11, adgrv1, adh5, adi1, adisspb, adm2a, adma, admb, adora2aa, adora2b, adprhl1, adprm, adss1, aebp1b, aep1, afap1l1a, afap1l2, aff2, agap3, agbl1, agbl2, agbl4, agbl5, aglb, ago1, ago3a, agt, agxt2, ahcy, ahcyl1, ahi1, ahr2, aimp1b, ajuba, ak1, ak3, ak4, ak7a, ak9, akap8l, akr1a1a, akt1s1, alas2, alcama, alcamb, aldh1l1, aldh2.1, aldh3a1, aldh3b1, aldh6a1, aldh8a1, aldh9a1a.1, aldh9a1a.2, aldh9a1b, aldoab, aldob, alkal2b, alms1, alox12 (PMID 39786591)
- alox5a, alox5ap, alpk2, alpk3b, als2a, als2b, alx4a, alx4b, ambp, ambra1b, amdhd2, amfra, amotl2b, ampd1, ampd3b, amy2al1, and3, angel2, angpt1, angpt2b, angptl1a, angptl6, ank1a, ankdd1b, ankib1a, ankrd11, ankrd12, ankrd13a, ankrd1a, ankrd22, ankrd46a, ankrd52a, anks4b, anln, ano7, anos1b, anpepla, antxr1a, antxr1d, anxa11b, anxa13l, anxa1a, anxa1c, anxa2a, anxa4, anxa5a, anxa5b, anxa6, aoc2, aox6, ap3d1, apaf1, apbb1ip, apcs, aplnr2, apoa1a, apoa1b, apoa2, apoa4b.1, apoba, apobb.1, apobec2a, apoc2, apoda.1, apodb, apoea, apoeb, apof, apol1, apold1b, apom, aqp11, aqp12, aqp7, aqp8b, araf, arap2, arb2a, arel1, arfgef3, arg2, arhgap12a, arhgap24, arhgap29b, arhgap35a, arhgap42a, arhgap45a, arhgap45b, arhgap46a, arhgap46b, arhgap4a, arhgef1, arhgef16, arhgef18a, arhgef25b, arhgef28a, arhgef37, arhgef38, arhgef39, arhgef4, arid3b, arid4a, arid4b, arih1l, arih2, ark2n, arl14, arl15a, arl4cb, arl5c, arl6ip1, arl6ip6, armc3, armc5, armc9, armh1, arnt2, arpc1b, arpc5a, arpc5b, arpin, arpp21, arrb1, arrb2a, arrb2b, arrdc2, arsb, arsj, artnb, asap2b, asap3, asb14b, asb15a, asb16, asb2a.1, asb2b, asb7, asb8, ascl1a, asgr1b, asic1c, asns, aspdh, aspg, aspm, aste1b, atcayb, atf3, atf4a, atf4b (PMID 39786591)
- atf5a, atf5b, atf7a, atf7ip, atg101, atg14, atg2b, atg4a, atg4c, atg4db, atg7, atg9a, atg9b, atic, atl3, atoh1a, atoh1b, atoh8, atp10a, atp13a3, atp1a1a.2, atp1a1a.3, atp1a2a, atp1b1a, atp1b1b, atp1b4, atp2a1l, atp5if1b, atp5mg, atp5mk, atp6ap1b, atp6v0a1a, atp6v0a2b, atp7b, atp8b5a, atp8b5b, atrnl1a, atxn2l, atxn7, auh, auts2a, auts2b, avl9, avpr2b.1, axin2, b2m, b2ml, b3galt10.1, b3galt8, b3gnt2b, b3gnt3.3, b3gnt7, b4galnt3a, b4galnt3b, b4galnt4b, bach1b, bach2a, bada, bag3, bahcc1b, baiap2a, baiap2l1b, bambib, banp, bard1, barx1, baxa, bbc3, bbx, bcam, bcar1, bcar3, bcas3, bcat1, bcat2, bckdhbl, bcl2a, bcl2b, bcl3, bcl6ab, bcl9, bco2a, bcor, bfb, bgnb, bhlha15, bhmt, bicc1a, bicc2, bin2b, bin3, birc2, bltp3b, blvrb, bmb, bmf2, bmi1a, bmp2b, bmp4, bmp5, bmp6, bmp7a, bmp7b, bmper, bmpr1aa, bmpr1ab, bmpr1ba, bmpr1bb, bnc1, bnc2, bnip4, boc, bpifcl, brap, brd1a, brd2b, brd3a, brd3b, brd4, brdt, brf1b, bri3, brinp2, brinp3a.1, brinp3a.2, brip1, brms1, brms1la, bsdc1, bsx, btbd10b, btbd2a, btbd7, btbd9, btc, btg2, btk, btr12, btr23, btr24, btr26, btr33, bzw1b, bzw2, c1ql1, c1ql4a, c1ql4l, c1qtnf12, c1qtnf9, c1r (PMID 39786591)
- c3a.1, c3a.2, c3a.3, c3a.6, c4b, c5, c6.1, c7a, c7b, c8a, c8b, c9, ca15a, ca9, cabp1a, cachd1, cacna1ab, cacna1c, cacna2d3a, cacnb3b, cacnb4a, cacng1a, cacng4b, cadm2a, calb1, calm3a, calml4a, camk2n1a, camk2n2a, cap1, capgb, capn1, capn1a, capn2a, capn2b, capn3b, capn5a, capns1a, caprin1b, capzb, card11, card14, card9, carhsp1, cartl, caska, casp20, casp3b, casp6b.1, casp8, casp9, caspa, caspb, casq1a, casq1b, casq2, cass4, castor2, cat, catip, cavin1a, cavin4a, cbfb, cblb, cblc, cbll1, cbln10, cbsb, cbx2, cbx7a, cc2d1b, ccar1, ccbe1, ccdc102a, ccdc106b, ccdc120a, ccdc120b, ccdc125, ccdc127a, drc7, ccdc141, ccdc146, ccdc170, ccdc171, ccdc178, ccdc191, ccdc6a, ccdc71, ccdc80l2, ccdc85ca, ccdc88b, ccdc92, ccdc93, ccl19a.1, ccl19b, ccl25b, ccl34a.4, ccn1l1, ccnb3, ccnc, ccnd1, ccndbp1, ccnf, ccng1, ccni, ccni2, ccnl1a, ccny, ccsapa, cd101, cd151, cd164, cd248b, cd28l, cd2ap, cd40, cd44b, cd63, cd68, cd81a, cd99, cdc25b, cdc34b, cdc40, cdc42bpaa, cdc42ep4a, cdc42ep4b, cdc42ep5, cdc42se2, cdc5l, cdc6, cdcp1a, cdh1, cdh10b, cdh11, cdh2, cdh24b, cdh6, cdin1, cdk13, cdk14, cdk19, cdk5r2a, cdk6, cdkn1ba, cdkn1bb, cdnf, cdon, cdt1, cdx1b (PMID 39786591)
- ceacam1, cebpa, cebpb, cebpd, cebpg, cela1.6, celf2, celf4, celf5a, cemip, cemip2, cenpe, cenpv, cep131, cep350, cep57, cep72, cep78, cep85, cep97, cers2a, cers2b, cers4a, cers5, cers6, cert1a, ces2a, cetp, cfap126, cfap144, cfap161, cfap20dc, cfap210, cfap299, cfap36, cfap418, cfap43, cfap58, cfap65, cfap70, cfap74, cfap77, cfap92, cfap99, cfb, cfbl, cfd, cfh, cfhl1, cfhl2, cfhl4, cfhl5, cfi, cfl1l, cfp, cgna, cgnl1, cgref1, chac1, chad, chchd3a, chd1l, chd2, chd3, chd7, cherp, chfr, chia.6, chka, chmp4ba, chn2, chp2, chrd, chrna1, chrna2a, chrna9a, chrnb4, chrnd, chrne, chrng, chuk, ciarta, cip2a, cipca, cipcb, cishb, cited2, cited4a, ckma, ckmb, ckmt2b, clcc1, clcn2c, clcn5b, cldc1, cldn10b, cldn10c, cldn11a, cldn12, cldn15a, cldn15la, cldn15lb, cldn19, cldn23.1, cldn3c, cldn3d, cldn7a, cldn7b, cldnb, cldne, cldnf, cldng, cldni, clec19a, clic4, clic5a, clic5b, clk2a, clk4a, clk4b, clmnb, cln3, clp1, clpxa, clrn2, cltcl1, cltrn, clu, cluhb, clybl, cmbl, cmip, cmklr1, cmlc1, cmtm4, cmtm8a, cmtr2, cmya5, cndp1, cnga2b, cnksr1, cnn1b, cnn3a, cnn3b, cnot3b, cnot4b, cnot6b, cnot6l, cnppd1, cnr1 (PMID 39786591)
- cntfr, cntnap3, cog2, cog3, cog6, col12a1a, col14a1a, col19a1, col23a1a, col28a2a, col2a1a, col6a1, col6a2, col8a1b, col9a1a, col9a2, col9a3, colec10, colec11, colec12, comta, copa, coq8aa, coq9, coro1a, coro1ca, coro2aa, cotl1, cox19, cox4i1l, cox4i2, cox5aa, cox5ab, cox5ba, cox6b2, cox7a1, cox7a2b, cox7c, cp, cp110, cpamd8, cpda, cpeb3, cpeb4b, cpm, cpne1, cpne7, cpvl, cpxm1a, cpxm1b, crabp1b, cracd, cracr2ab, cracr2b, cramp1, crbn, creb1a, creb3l2, creb3l3a, creb3l3b, creb3l3l, creb5b, crebbpa, crebl2, crebrf, crebzf, creg2, crema, crfb15, crim1, crip1, crkl, crlf1a, crlf1b, crlf3, crtac1a, crtc2, cryaa, cryba1a, cryba2b, cryba4, crybg1a, crybg1b, crygm2d10, crygm2d12, crygm2d13, crygm2d19, crygm2d2, crygm2d21, crygm2d3, crygm2d4, crygm2d6, crygm2d8, crygmxl2, cryl1, csad, csdc2a, csf1a, csf2rb, csgalnact1a, csnk1e, csnk2a2a, cspg4ba, csrnp1b, csrnp2, csrnp3, csrp1a, csrp3, cst14a.2, cst14b.1, cst3, cstf1, cstf3, ctdp1, ctdsp1, ctdsp2, ctdspl2a, ctdspla, cth, ctnna1, ctnnd1, ctsa, ctsba, ctsc, ctsd, ctsh, ctsk, ctsl.1, ctsla, ctslb.4, ctsll, ctss2.1, ctss2.2, ctsz, ctu1, cul1b, cux1a, cux1b, cxcl12a, cxcl12b, cxcl18a.1, cxcl18b, cxcr3.3, cxl34b.11, cyb561, cyb5b, cyb5r2, cyb5r3, cyba, cybb (PMID 39786591)
- cybrd1, cyfip1, cyld3, cyp1c1, cyp1c2, cyp24a1, cyp26a1, cyp26b1, cyp26c1, cyp27a3, cyp2aa1, cyp2aa2, cyp2aa3, cyp2aa4, cyp2aa8, cyp2aa9, cyp2v1, cyp3c1, cyp4v2b, cyp51a1, cyp7b1, cyt1, cyt1l, cyth1b, cyth4a, cyyr1, dab1b, dachb, dachc, dact1, dact2, dact3a, dag1, dao.1, dao.2, DAP1B, dars1, daw1, daxx, dazap2, dbf4, dbf4b, dbh, dbi, dbt, dcaf11, dcaf15, dcaf17, dcbld1, dchs1a, dcn, dcp1a, ddit3, ddit4, ddr1, ddx11, ddx17, ddx21, ddx23, ddx4, dedd2, def6a, defbl1, dennd1c, dennd2b, dennd2db, dennd4c, dennd6a, depdc5, deptor, desi2, desma, dgkaa, dgke, dgkg, dhcr24, dhcr7, dhdh.1, dhdh.2, dhrs12lb, dhrs3a, dhrs3b, dhx32a, diabloa, diablob, dicp3.1, dio3b, dipk1c, dipk2aa, disp1, dkk1a, dkk3b, dla, dlb, dlc1, dldh, dleu7, dmgdh, dmrt2b, dmrta2, dnaaf1, dnaaf11, dnah12, dnah5, dnah5l, dnah6, dnai1.2, dnai2b, dnai7, dnajb14, dnajb1b, dnajc4, dnajc5gb, dnal4a, dnase1l4.1, dnase2, dner, dnm3a, dnmbp, dnmt3ba, dnmt3bb.2, dock1, dock4a, dock5, dok1a, dok4, dpagt1, dpep2, dpf2, dpf2l, dpp4, dpp7, dpyda, dpydb, dpys, dqx1, drc12, drc2, drd2l, drd4-rs, dre-mir-21-1, drgx, drl, drll.1, dse, dspa, dstyk, dtd1, dtex3lb.1, dtnbb (PMID 39786591)
- dtx3, dtx4a, dusp1, dusp16, dusp2, dusp26, dusp4, dusp6, dusp7, dvl2, dvl3a, dynlt1b, dysf, dytn, dzip1, e2f5, eaf2, ebf2, ebf3a, ebf3b, ebp, ece1, ecm1b, ecm2, ect2l, eef1da, eef1g, eef2l2, efcab6, efemp2a, efhc1, efna4, efr3bb, egr2a, egr4, ehbp1l1a, ehd1a, ehd3, ehhadh, ehmt1a, eif1ad, eif2ak1, eif2s1b, eif3hb, eif4a1b, eif4e3, eif4ebp2, eif4g2b, eif5a, eif5b, elapor1, elavl4, elf1, elf3, elmod2, eloal, elovl1b, elovl2, elovl5, elovl6, emc10, emc7a, emd, emp3b, emx3, en2a, eno3, enpep, entpd1, entpd5a, entpd5b, epas1a, epb41a, epb41l3b, epb41l4b, epc1b, epcam, epdl1, epgn, epha2a, epha3, epha4a, epha4l, unm_sa34860, epha6, epha7, ephb4b, epn2, epob, eppk1, eps8l1b, eps8l3a, eps8l3b, epyc, erap1a, erap1b, ercc5, erf, erfl1, erfl3, errfi1a, espnlb, esrp1, esrp2, esyt2a, etaa1a, etaa1b, etfb, etnk2, ets2, etv4, etv5a, eva1bb, evi5a, evlb, evpla, evx2, ewsr1b, exo5, exoc1, exoc6b, exoc7, ext1b, ext2, eya1, eya2, ezh1, f10, f2, f2r, f2r2.2, f3a, f3b, f5, f7, f7l, f8, f9b, fabp10a, fabp4b, fabp7a, fabp7b, fads2, fahd2a, fam110c, fam114a2, fam117bb, fam124b, fam131ab, fam131bb (PMID 39786591)
- fam133b, fam149a, fam167aa, fam167ab, fam168a, fam184b, entrep1, fam193a, fam199x, fam20a, mims2, cyriba, sack1b, sack1fa, sack1gb, fancd2, fancg, farp2, fastkd3, fat1b, fat4, faua, faxdc2, fblim1, fbp1a, fbxl14b, fbxl2, fbxl20, fbxl22, fbxl3l, fbxl4, fbxl6, fbxl7, fbxo10, fbh1, fbxo25, fbxo3, fbxo30a, fbxo34, fbxo36b, fbxo40.1, fbxo44.9, fbxo6.2, fbxo9, fbxw10, fbxw11b, fbxw4, fdft1, fdps, fech, fermt3a, fez2a, fga, fgb, fgd1, fgf10a, fgf10b, fgf11a, fgf12a, fgf16, fgf17, fgf2, fgf20b, fgfbp1b, fgfbp2a, fgfbp2b, fgfr1a, fgfr1b, fgfr2, fgfr3, fgfr4, fgfrl1a, fgg, fhad1, fhdc4, fhip2b, fhl1a, fhl1b, fhl3a, fhl3b, fibpb, fkbp15b, fkbp1b, flcn, flna, flnca, flot1a, flot1b, flot2b, flrt2, flrt3, flvcr2a, fmn1, fmnl1a, fmnl2a, fmo5, fmr1, fn1a, fn1b, fndc3a, fndc3ba, fndc4b, fndc7a, fosab, fosl1a, fosl2, foxa, foxa1, foxa2, foxa3, foxc1a, foxc1b, foxd1, foxd2, foxd3, foxd7, foxf1, foxf2a, foxf2b, foxi1, foxi3a, foxi3b, foxj1a, foxj3, foxk1, foxl1, foxo1a, foxo4, foxp1a, foxp4, fpgs, frmd6, frmd8, frs2b, frzb, fsta, fstb, fstl1a, fstl1b, ftcd, fth1b, fthl27, fthl28, fthl31, ftr13, ftr14, ftr14l, ftr27, ftr64, ftr65 (PMID 39786591)
- ftr82, ftr83, ftr85, ftr86, fuca1.1, fuca1.2, fuca2, furina, fuz, fxr1, fxyd11, fxyd3, fxyd5, fxyd6, fxyd6l, fyb1b, fzd4, fzd6, fzd7a, fzd7b, fzd8a, fzd9b, fzr1a, g3bp2a, g6pc1a.2, g6pd, gaa2, gab1, gab2, gabra3, gabrb4, gabrg2, gadd45aa, gadd45ba, gadd45bb, gadd45ga, gal3st1a, galca, galk2, galns, galnt18a, galnt18b, galnt7, galt, ganabb, gap43, gapdh, garem2, gart, gas1a, gas1b, gas2l1, gas6, gask1b, gata1a, gata4, gata5, gata6, gatad2ab, gatc, gba1, dorip1, gbp1, gbp2, gc, gcdhb, gcga, gcgb, gcgra, gchfr, gcm2, gcna, gcshb, gdap1l1, gdap2, gdf10a, gdf6a, gdpd4a, gfap, gfer, gfi1ab, gfi1b, gfod2, gfra3, ggact.3, ggt1b, ghra, gigyf1b, gja13.2, gja2, gjb10, gjc4b, gjd1a, gjd4, gk5, gkap1, glceb, gldc, gli1, gli2a, gli3, glipr2, glis1b, glis3, glmp, glo1, glod5, glra1, glra4a, glt8d2, glud1a, glulb, gmeb1, gmpr, gna11b, gna12a, gna15.1, gnai2a, gnaia, gnmt, gnpat2, gnpda1, gnpda2, gnrh2, gnsa, golga5, golt1a, gopc, gpa33a, gpaa1, gpank1, gpatch1, gpatch2, gpatch3, gpc4, gpc6a, gpd1b, gpd1c, gpd2, gpib, gpnmb, gpr12, gpr137, gpr137c, gpr161b, gpr19, gpr39, gpr45, gpr61l, gpr84 (PMID 39786591)
- gprc5c, gprin3a, gpt, gpt2, gpx1b, gpx3, gpx4a, gramd1a, gramd1ba, gramd4b, grap2b, grb10b, grb14, grb7, greb1l, grem2a, grem2b, grhl2a, grhl2b, grhprb, grik2, grin2cb, grin3a, grin3bb, grinab, gripap1, grm3, grna, grnb, gsc, gsdmea, gsdmeb, gsna, gsta.1, gstm.3, gsto1, gsto2, gstp1.2, gstr, gtf2a1l, gtf2f1, gtf3c3, gtpbp1, gtpbp4, gtsf1, gucy1b1, gucy2ca, gulp1a, gxylt1b, gys2, h1-10, h6pd, hace1, hagh, hal, hamp, hand2, hao1, hapln1b, hapstr1b, harbi2, has2, haus8, havcr1, hbae1.1, hbae3, hbbe1.2, hbbe1.3, hbbe3, hbegfa, hbl4, hbp1, hcar1-4, hck, hcls1, hdac10, hdac4, hdac6, he1.1, he1.2, heatr6, helb, hepacam2, hephl1a, her12, her15.1, her15.2, her2, her4.1, her4.2, her4.4, her4.5, hes1, her8.2, her8a, hes4, herc4, herpud1, herpud2, hes2.2, hexa, hgfa, hgfb, hgsnat, hhatla, hhip, hhla2a.1, hhla2b.2, hif1ab, hif1al, hinfp, hipk1b, hipk2, hipk3a, hirip3, hivep3a, hk2, hlcs, hmbox1b, hmbsb, hmgb1a, hmgcra, hmgcs1, hmgxb3, hmox1a, hmx3a, hnf1a, hnf1ba, hnf1bb, hnf4a, hnrnpk, hoga1, homer3b, homeza, hoxa1a, hoxa2b, hoxb1a, hoxb1b, hoxb2a, hoxb3a, hoxb4a, hoxb5a, hoxb5b, hoxb6a, hoxb6b, hoxb8a, hoxb8b, hoxb9a, hoxc1a, hoxc3a (PMID 39786591)
